A KEGG ortholog group

[Functional classification]
- KEGG Orthology (KO) > Brite Hierarchies > Protein families: genetic information processing > Ribosome biogenesis
- KEGG Orthology (KO) > Brite Hierarchies > RNA family > Non-coding RNAs
- Ribosome biogenesis > Related small nucleolar RNAs > Box H/ACA snoRNAs > SnoRNAs involved in processing reactions
- Non-coding RNAs > Small non-coding RNA > Small nucleolar RNA

This ortholog is small nucleolar RNA SNORA80.
KEGG ortholog K26320
Symbol: SNORA80, ACA67

[Genes in model organisms]
- Homo sapiens (human): SNORA80B, SNORA80C, SNORA80D, 124900438, SNORA80E, SNORA80A
- Mus musculus (house mouse): Gm22748, Gm26205
- Rattus norvegicus (rat): 120095419, 120096111, Snora80al1, 120102014

[References]
- Chen S et al. SIRT7-dependent deacetylation of the U3-55k protein controls pre-rRNA processing. Nat Commun 7:10734 (2016) PMID:26867678
